Complex: Prostacyclin receptor
Organism: Homo sapiens
Source: CORUM
Cell line: COS-7 cells
Purification: coimmunoprecipitation; western blot
Reference: PMID 15194446
Prostacyclin activation of prostanoid IP receptors may result in pain sensation, inflammatory responses, inhibition of platelet aggregation, and vasodilation in vascular tissue. The prostanoid IP receptor is a G-protein-coupled receptor. IP can form dimers and oligomers. The reducing agents dithiothreitol and 2-mercaptoethanol were highly efficient in converting the receptor from its oligomeric form to the monomeric state, indicating the involvement of disulfide bonds in IP oligomerization (PMID: 15194446).
Synonyms: PTGIR homodimer; PTGIR homooligomer; hIP homooligomer
Functions: G protein-coupled receptor signaling pathway; prostacyclin receptor activity
Drugs: Treatment of IP-expressing cells with the stable agonist carbaprostacyclin failed to alter the ratios of oligomeric/dimeric/monomeric forms of the receptor, suggesting that IP dimerization/oligomerization is an agonist-independent process (PMID: 15194446). Selexipag is a selective and orally bioavailable prostacyclin (PGI2 ) receptor (IP receptor) agonist that is approved for the treatment of pulmonary arterial hypertension (PAH). Selexipag and its active metabolite ACT-333679 relaxed rings of the isolated rat femoral artery contracted with either prostaglandin F2alpha (PGF2alpha ) or the alpha1 adrenoceptor (alpha1AR) agonist phenylephrine. ACT-333679 also inhibited contraction of the femoral artery to sympathetic nerve stimulation. In contrast, PGI2 analogs (iloprost, beraprost, and treprostinil) caused additional contraction of arterial rings precontracted with phenylephrine, which was reverted to relaxation by antagonism of EP3 receptors. Treprostinil augmented contraction of the femoral artery to sympathetic nerve stimulation in an EP3 receptor-dependent manner. It is concluded that selexipag and ACT-333679 are vasorelaxants of the rat femoral artery and, unlike PGI2 analogs, do not cause paradoxical vasoconstriction via activation of EP3 receptors. EP3 receptor-mediated vasoconstriction may contribute to the well documented peripheral muscle pain reported in patients with PAH receiving PGI2 analogs. Leg pain may be less in patients treated with selexipag (PMID: 29588339). The release of endogenous prostacyclin (PGI2) is depressed in patients with pulmonary arterial hypertension (PAH). PGI2 replacement therapy by epoprostenol infusion is one of the best treatments available for PAH (PMID: 25999730).

Subunits (1):
- PTGIR (prostaglandin I2 receptor): Prostacyclin receptor; 2 copies
